Relations of Homo sapiens SPTBN5 in Comparative Toxicogenomics Database, through Pathway Commons
This database curates links between chemicals and genes. Its gene-to-gene pairs are inferred by rule, often only because both genes are linked to the same chemical, so the cited papers may not show a direct effect.

SPTBN5 has its expression controlled by TGFB1 [PMID 30165855].
SPTBN5 is affected by 17beta-estradiol [PMID 30165855]; 2,2',5,5'-tetrachlorobiphenyl [PMID 36804509]; Delta(9)-tetrahydrocannabinol [PMID 29691375]; N(alpha)-methyl-L-tryptophan [PMID 31054353]; Vitamin E [PMID 19244175]; aflatoxin B1 [PMID 30157460]; all-trans-retinoic acid [PMID 33167477]; amphotericin B [PMID 28534445]; aristolochic acid A [PMID 33212167]; benzo[a]pyrene [PMID 27901495, 30157460]; bisphenol A [PMID 31601247]; butanal [PMID 26079696]; cisplatin [PMID 27392435]; ethylparaben [PMID 37690743]; paracetamol [PMID 29067470]; prothioconazole [PMID 35048155]; sodium arsenite [PMID 34032870, 37682722]; sunitinib [PMID 31533062]; valproic acid [PMID 29154799].